Gluconeogenesis in Histophilus somni (strain 2336) (Haemophilus somnus)

Class: Carbohydrate biosynthesis

Member: Fructose-1,6-bisphosphatase class 1, gene fbp (HSM_0829), UniProt B0USR6, EC 3.1.3.11
  beta-D-fructose 1,6-bisphosphate + H2O = beta-D-fructose 6-phosphate + phosphate [RHEA:11064]
  Cofactors: Mg(2+)
  Location: Cytoplasm
  Evidence for the pathway: by sequence model
Member: Phosphoenolpyruvate carboxykinase (ATP), gene pckA (HSM_0381), UniProt B0UWS7, EC 4.1.1.49
  oxaloacetate + ATP = phosphoenolpyruvate + ADP + CO2 [RHEA:18617]
  Cofactors: Mn(2+)
  Location: Cytoplasm
  Evidence for the pathway: by sequence model
Member: Glucose-6-phosphate isomerase, gene pgi (HSM_1413), UniProt B0UUD4, EC 5.3.1.9
  alpha-D-glucose 6-phosphate = beta-D-fructose 6-phosphate [RHEA:11816]
  Location: Cytoplasm
  Function: Catalyzes the reversible isomerization of glucose-6-phosphate to fructose-6-phosphate.
  Evidence for the pathway: by sequence model
Member: Triosephosphate isomerase, gene tpiA (HSM_0420), UniProt B0URI5, EC 5.3.1.1
  D-glyceraldehyde 3-phosphate = dihydroxyacetone phosphate [RHEA:18585]
  Location: Cytoplasm
  Evidence for the pathway: by sequence model
